cariporide
Oryctolagus cuniculus, Comparative Toxicogenomics Database, MeSH C093373

Cariporide results in decreased activity of protein:
- NHE1 (PMID 12575221)
